Pathway: malonyl-CoA biosynthesis
Organism: Vitis vinifera (Grape)

Class: Lipid metabolism

Sub-pathway: malonyl-CoA from acetyl-CoA
Step 1 of 1: Acetyl-coenzyme A carboxylase carboxyl transferase subunit beta, chloroplastic, gene accD, UniProt Q0ZJ11, EC 2.1.3.15
  N(6)-carboxybiotinyl-L-lysyl-[protein] + acetyl-CoA = N(6)-biotinyl-L-lysyl-[protein] + malonyl-CoA [RHEA:54728]
  Cofactors: Zn(2+)
  Location: Plastid, chloroplast stroma
  Function: Component of the acetyl coenzyme A carboxylase (ACC) complex. Biotin carboxylase (BC) catalyzes the carboxylation of biotin on its carrier protein (BCCP) and then the CO(2) group is transferred by the transcarboxylase to acetyl-CoA to form malonyl-CoA.
  Evidence for the pathway: by sequence model
